MNXR171820: reaction in the MetaNetX namespace

Reaction: 2-oxoglutarate (MNXM1368744) + melatonin (MNXM726720) + O2 (MNXM735438) = CO2 (MNXM13) + succinate (MNXM25) + 2-hydroxymelatonin (MNXM748117)
Mass and charge balanced.

The same reaction in each source database:
- Rhea 62512: melatonin + 2-oxoglutarate + O2 = 2-hydroxymelatonin + succinate + CO2
